Pyridoxal 5'-phosphate biosynthesis in Plasmodium berghei

Class: Cofactor biosynthesis

Member: Pyridoxal 5'-phosphate synthase subunit Pdx1, gene pdx1, UniProt P0DMS0, EC 4.3.3.6
  aldehydo-D-ribose 5-phosphate + D-glyceraldehyde 3-phosphate + L-glutamine = pyridoxal 5'-phosphate + L-glutamate + phosphate + 3 H2O + H(+) [RHEA:31507] PMID:22244765
  Function: Catalyzes the formation of pyridoxal 5'-phosphate from ribose 5-phosphate (RBP), glyceraldehyde 3-phosphate (G3P) and ammonia. The ammonia is provided by Pdx2. Can also use ribulose 5-phosphate and dihydroxyacetone phosphate as substrates, resulting from enzyme-catalyzed isomerization of RBP and G3P, respectively.
Member: Pyridoxal 5'-phosphate synthase subunit Pdx2, gene pdx2, UniProt Q4PJX5, EC 4.3.3.6, 3.5.1.2
  aldehydo-D-ribose 5-phosphate + D-glyceraldehyde 3-phosphate + L-glutamine = pyridoxal 5'-phosphate + L-glutamate + phosphate + 3 H2O + H(+) [RHEA:31507] PMID:22244765
  L-glutamine + H2O = L-glutamate + NH4(+) [RHEA:15889] PMID:22244765
